Organism: Homo sapiens

Regulation collected from pathway and interaction resources:
- Binding partners, no direction known: SCAND1 [HINT, HuRI; PMID 33961781]; [this gene product] [BioGRID, HINT, HPRD; PMID 11741982, 10567577, 15629724]; ZNF24 [HINT, HPRD, HuRI, IntAct, SPIKE; PMID 10567577, 33961781, 32296183, 16189514]; ZSCAN18 [HINT, HuRI; PMID 33961781]; ZSCAN32 [HINT, Lit-BM-17; PMID 33961781, 20211142, 26186194]

Intercellular roles and location: intracellular

Target: ZNF174
Identifier: Q15697
Protein name: Zinc finger protein 174